Organism: Homo sapiens
Source: HPA subcellular, additional location

Members (8):
1. C2CD6, CAPN11, DCST1, RPS27A, RSPH9, SORD, UBB, UBC

Category: Acrosome;Equatorial segment